MNXR191321: benzoate,NADPH:oxygen oxidoreductase (2-hydroxylating)

Reaction: H(+) (MNXM1) + benzoate (MNXM217) + O2 (MNXM735438) + NADPH (MNXM738702) = NADP(+) (MNXM5) + salicylate (MNXM730078) + H2O (WATER)
Mass and charge balanced.
Compounds:
- H(+) (MNXM1; mnx:PROTON), H, charge 1, SMILES [H+]
- benzoate (MNXM217; chebi:16150), C7H5O2, charge -1, SMILES O=C([O-])C1=CC=CC=C1
- O2 (MNXM735438; chebi:15379), O2, charge 0, SMILES O=O
- NADPH (MNXM738702; chebi:57783), C21H26N7O17P3, charge -4, SMILES NC(=O)C1=CN([C@@H]2O[C@H](COP(=O)([O-])OP(=O)([O-])OC[C@H]3O[C@@H](N4C=NC5=C4N=CN=C5N)[C@H](OP(=O)([O-])[O-])[C@@H]3O)[C@@H](O)[C@H]2O)C=CC1
- NADP(+) (MNXM5; chebi:58349), C21H25N7O17P3, charge -3, SMILES NC(=O)C1=CC=C[N+]([C@@H]2O[C@H](COP(=O)([O-])OP(=O)([O-])OC[C@H]3O[C@@H](N4C=NC5=C4N=CN=C5N)[C@H](OP(=O)([O-])[O-])[C@@H]3O)[C@@H](O)[C@H]2O)=C1
- salicylate (MNXM730078; chebi:30762), C7H5O3, charge -1, SMILES O=C([O-])C1=C(O)C=CC=C1
- H2O (WATER; mnx:WATER), H2O, charge 0, SMILES [H]O[H]
EC numbers: 1.14.13.-

The same reaction in each source database:
- KEGG R08838 (benzoate,NADPH:oxygen oxidoreductase (2-hydroxylating)): Benzoate + NADPH + Oxygen <=> Salicylate + NADP+ + H2O
- ModelSEED rxn14134 (benzoate,NADPH:oxygen oxidoreductase (2-hydroxylating); R08838): NADPH + O2 + H+ + Benzoate = H2O + NADP + SALC
